Relations of Homo sapiens estrone 3-sulfate(1-) in Recon X, through Pathway Commons
Pathway Commons derived these pairs by rule from the database's reactions. Any PMIDs belong to those reactions, and may not test the pair.

estrone 3-sulfate(1-) is produced from 3'-phosphonato-5'-adenylyl sulfate(4-) [PMID 8185618, 11535246]; estrone [PMID 8185618, 11535246].
estrone 3-sulfate(1-) is used to produce estrone [PMID 2668275, 6957717]; sulfate [PMID 2668275, 6957717].